N-stearoylglycine
Mus musculus, Comparative Toxicogenomics Database, MeSH C104915

Effects on cell and tissue processes:
- [Dronabinol affects lipid metabolic process] which results in decreased abundance of N-stearoylglycine, in Mesencephalon (PMID 29408467)
- [Dronabinol affects lipid metabolic process] which results in increased abundance of N-stearoylglycine, in Corpus Striatum (PMID 29408467)
